EC 1.1.1.184: carbonyl reductase (NADPH) (BRENDA) (part 1 of 14)
Synonyms: (R) specific carbonyl reductase, (S)-specific carbonyl reductase, 15-hydroxyprostaglandin dehydrogenase [NADP+], 2,5-diketo-D-gluconic acid reductase, Adipocyte P27 protein, aldehyde reductase 1, aldehyde reductase I, aldo-keto reductase, ALR3, AP27, carbonyl reductase, carbonyl reductase (NADPH), carbonyl reductase 1, carbonyl reductase 3, carbonyl reductase S1, CBR, CBR 1, CBR 3, CBR1, CBR3, CHCR, CHCR1, CHCR2, CHCR3, CR, CR125, crc1, CSCR1, Gox0644, Gox1615, hCBR1, ketoreductase, KLCR1, KR, LCR, LOC415661, LOC610164, microsomal carbonyl reductase, More, NADP+-dependent ADH, NADPH-carbonyl reductase, NADPH-dependent carbonyl reductase, NADPH-dependent carbonyl reductase S1, NCCR, nonspecific NADPH-dependent carbonyl reductase, peroxisomal-type carbonyl reductase, PHCR, prostaglandin 9-ketoreductase, Prostaglandin-E2 9-reductase, PTCR, R-specific carbonyl reductase, reductase S1, reductase, carbonyl, RLCR, SCR, SCR9, SDR21C1, secondary-alcohol: NADP+-oxidoreductase, short-chain (S)-1-phenyl-1,2-ethanediol dehydrogenase, short-chain carbonyl reductase, sniffer, SRED, SSCR, SyS1, tetrameric carbonyl reductase, Tm1743, Tm_1743, xenobiotic carbonyl reductase, xenobiotic ketone reductase, YGL039w1, YGL039w2, YtbE, YueD
BRENDA pathways: androgen and estrogen metabolism; arachidonic acid metabolism; cyclohexanol degradation; degradation of sugar acids; ethanol fermentation; lipid metabolism; propanol degradation
KEGG pathways: Arachidonic acid metabolism; Biosynthesis of secondary metabolites; Butanoate metabolism; Fatty acid degradation; Folate biosynthesis; Glycerolipid metabolism; Glycolysis / Gluconeogenesis; Metabolism of xenobiotics by cytochrome P450; Microbial metabolism in diverse environments; Pyruvate metabolism; Retinol metabolism; Steroid hormone biosynthesis
MetaCyc pathways: 11-oxyandrogens biosynthesis; C20 prostanoid biosynthesis; D-galacturonate degradation IV; acetaldehyde biosynthesis I; acetone degradation I (to methylglyoxal); acetone degradation II (to acetoacetate); acetone degradation III (to propane-1,2-diol); acetylene degradation (anaerobic); androgen biosynthesis; backdoor pathway of androgen biosynthesis; cyclohexanol degradation; cytidine-5'-diphosphate-glycerol biosynthesis; estradiol biosynthesis I (via estrone); ethanol degradation I; ethanol degradation II; ethanolamine utilization; heterolactic fermentation; isopropanol biosynthesis (engineered); menaquinol-4 biosynthesis II; mixed acid fermentation; phosphopantothenate biosynthesis II; propane degradation I; propane degradation II; pyruvate fermentation to butanol I; pyruvate fermentation to ethanol I; pyruvate fermentation to ethanol II; pyruvate fermentation to ethanol III; retinol biosynthesis; salicin biosynthesis; salicortin biosynthesis; superpathway of fermentation (Chlamydomonas reinhardtii); testosterone and androsterone degradation to androstendione (aerobic); the visual cycle I (vertebrates); toluene degradation to benzoate

Protein:
- Oryctolagus cuniculus, Rattus norvegicus, Homo sapiens, Cavia porcellus, Sus scrofa, Mus musculus, Gallus gallus, Candida macedoniensis, Sporidiobolus salmonicolor, Candida parapsilosis, Starmerella magnoliae, Kluyveromyces marxianus, Drosophila melanogaster, Starmerella magnoliae AKU4643, Canis lupus familiaris, Geotrichum candidum, Geotrichum candidum NCIM 980, Candida viswanathii, Candida viswanathii MTCC 5158, Cricetulus griseus, Gluconobacter oxydans, Gluconobacter oxydans DSM 2003, Methanobacterium palustre, Methanobacterium palustre DSM 3108, Pichia kudriavzevii, Pichia kudriavzevii SW 2026, Komagataella pastoris, Komagataella pastoris GS115, Lentilactobacillus kefiri, [Candida] boidinii, [Candida] boidinii CGMCC 9446, Bacillus subtilis, Bacillus subtilis WB600, Bacillus subtilis 168, Bacillus cereus, Ogataea minuta, Rhodotorula toruloides, Equus caballus [Okita 1996, Wermuth 1981, Nakayama 1982, Bohren 1987a, Iwata 1990, Matsuura 1988, Bohren 1987b, Oritani 1992, Naganuma 1990, Hara 1992, Usui 1984, Nakayama 1986, Ghosh 2001, Nakanishi 1997, Nishinaka 1993, Inazu 1992, Kataoka 1992, Nakanishi 1996, Imamura 1999, Imamura 2000, Kita 1996, Peters 1993, Bohren 1994, Okamoto 1999, Wada 1998]
- further papers [Yasohara 2000, Forrest 2000, Schieber 1992, Wermuth 1986, Tanaka 1995, Wermuth 1995, Doorn 2004, Cha 2002, Usami 2003, Imamura 2003, Sgraja 2004, Shimada 2003, Aoki 2006, Maser 2006a, Morikawa 2005, Takenaka 2005, Oginuma 2005, Kamitori 2005, Maser 2006b, Zhu 2006c, Endo 2007, Bhattacharyya 2008, Imamura 2007, Soni 2008, Zhu 2008]
- further papers [Zhu 2007, Kansal 2009, Miura 2009b, Gao 2013, Bleicher 1991, Li 2010, Li 2013, Molnari 2012, Moschini 2015, Shimada 2014, Chen 2016, Jin 2019, Naeem 2018, Zhang 2021, Luo 2019, Qin 2019, Honda 2019, Wang 2018, Morgan 2017]
- 3 isozymes CHCR1-3; Cricetulus griseus [Terada 2003]
- 3alpha-hydroxysteroid dehydrogenase/carbonyl reductase; Comamonas testosteroni [Hoffmann 2007]
- actIII orf5 gene, ketoreductase type II; Streptomyces coelicolor [Teartasin 2004]
- carbonyl reductase 1; Homo sapiens [Zimmermann 2009]
- enzyme CSCR1, strain IFO 31855; Cylindrocarpon sclerotigenum [Saratani 2003]
- enzyme KLCR1 from strain NRIC 1329; Kluyveromyces lactis [Yamamoto 2002]
- gene Gre2 or YOL151w; Saccharomyces cerevisiae [Ema 2006]
- gene sniffer; Drosophila melanogaster [Maser 2006a]
- isoform CBR1; Homo sapiens [Gonzalez-Covarrubias 2007]
- isozyme CBR3; Homo sapiens [Lakhman 2005]
- male Wistar-Imamichi, showing very low enzyme amount, and Sprague-Dawley rats; Rattus norvegicus [Imamura 2005]
- red yeast, strain AKU 4429; Sporidiobolus salmonicolor [Zhu 2006b]
- var. dairenensis, IFO415; Rhodotorula glutinis [Kizaki 2005]
- A0A0E4AX59, A0A0E4AY21; Kluyveromyces marxianus, Kluyveromyces marxianus DMB1 [Akita 2015]
- CBR1 (P16152); Homo sapiens [Slupe 2005, Kassner 2008, Bains 2009, Gonzalez-Covarrubias 2009, Gonzalez-Covarrubias 2008, Hartmanova 2013, Rotondo 2016, Liang 2015, Barracco 2020, Moschini 2017, Ramsden 2018, Morgan 2017, Kandeel 2019]
- CBR1 (P16152) (isoform CBR1); Homo sapiens [Carlquist 2008]
- Cbr1 (P48758); Mus musculus [Lim 2013, Morgan 2017]
- Cbr1 (P48758), Cbr3 (Q8K354); Mus musculus [Breysse 2020]
- CBR1 (Q28960); Sus scrofa [Tang 2012]
- Cbr3 (B2GV72) (Sprague-Dawley rats); Rattus norvegicus [Miura 2009b]
- CBR3 (O75828) (isoform Cbr3, comparison with prostaglandin 9-ketoreductase Cbr1); Homo sapiens [Miura 2008]
- CBR3 (O75828), CBR1 (P16152); Homo sapiens [El-Hawari 2009]
- CBR3 (O75828), CBR1 (P16152) (CBR3 (O75828): isoform CBR 3; CBR1 (P16152): isoform CBR 1); Homo sapiens [Staab 2011]
- CHCR2 (Q924V2), CHCR1 (Q924V3), CHO-CR (Q9JJN7); Cricetulus griseus [Miura 2009a]
- CpCR (M4VRJ6); Candida parapsilosis, Candida parapsilosis ATCC 7330 [Karanam 2019, Aggarwal 2018, Sudhakara 2017]
- crs1 (Q9C4B3); Starmerella magnoliae, Starmerella magnoliae AKU4643 [Suwa 2012, Hu 2020]
- crs1 (Q9C4B3) (gene crs1); Starmerella magnoliae [Zhu 2006a]
- DHRS4 (Q8WNV7); Sus scrofa [Tanaka 2008]
- DQ675534 (B2KJ46); Candida parapsilosis [Zhang 2009b, Zhang 2008b]
- DQ675534 (B2KJ46) (fragment); Candida parapsilosis [Zhang 2008a]
- F1N8Y3 (putative); Gallus gallus [Tang 2012]
- fabG (Q9Y8Y1) (cf. EC 1.1.1.100); Aeropyrum pernix [Fukuda 2016]
- gcy-1 (Q7S3U4) (gcy-1 (Q7S3U4): putative; gcy-1 (Q7S3U4): predicted; gene nccr); Neurospora crassa [Richter 2011]
- gcy-1 (Q7S3U4) (predicted; gene nccr); Neurospora crassa DSM 894 [Richter 2011]
- GOX1615 (Q5FQJ0), GOX0644 (Q5FT75); Gluconobacter oxydans, Gluconobacter oxydans 621H [Schweiger 2010]
- J9P7P2; Canis lupus familiaris [Ferguson 2015]
- NADB-LER3 (F1N9C1); Gallus gallus [Fukuda 2015]
- rCR (A1X808); Candida parapsilosis, Candida parapsilosis CCTCC M203011 [Zhang 2009a, Zhang 2016]
- SOU1 (A3GF07); Scheffersomyces stipitis [Ye 2009a, Ye 2009b]
- TM_1743 (Q9X265); Thermotoga maritima DSM 3109, Thermotoga maritima [Ma 2013, Hou 2015]
- TM_1743 (Q9X265) (TM_1743 (Q9X265): gene Tm1743); Thermotoga maritima [Ma 2013]
- TM_1743 (Q9X265) (gene Tm1743); Thermotoga maritima MSB8 / DSM 3109 / ATCC 43589 [Ma 2013]

References:
[Okita 1996] Okita, R.T.; Okita, J.R. Prostaglandin-metabolizing enzymes during pregnancy: characterization of NAD+-dependent prostaglandin dehydrogenase, carbonyl reductase, and cytochrome P450-dependent prostaglandin omega-hydroxylase (1996), CRC Crit. Rev. Biochem., 31, 101-126.
[Wermuth 1981] Wermuth, B. Purification and properties of an NADPH-dependent carbonyl reductase from human brain. Relationship to prostaglandin 9-ketoreductase and xenobiotic ketone reductase (1981), J. Biol. Chem., 256, 1206-1213.
[Nakayama 1982] Nakayama, T.; Hara, A.; Sawada, H. Purification and characterization of a novel pyrazole-sensitive carbonyl reductase in guinea pig lung (1982), Arch. Biochem. Biophys., 217, 564-573.
[Bohren 1987a] Bohren, K.M.; von Wartburg, J.P.; Wermuth, B. Inactivation of carbonyl reductase from human brain by phenylglyoxal and 2,3-butanedione: a comparison with aldehyde reductase and aldose reductase (1987), Biochim. Biophys. Acta, 916, 185-192.
[Iwata 1990] Iwata, N.; Inazu, N.; Takeo, S.; Satoh, T. Carbonyl reductases from rat testis and vas deferens. Purification, properties and localization (1990), Eur. J. Biochem., 193, 75-81.
[Matsuura 1988] Matsuura, K.; Nakayama, T.; Nakagawa, M.; Hara, A.; Sawada, H. Kinetic mechanism of pulmonary carbonyl reductase (1988), Biochem. J., 252, 17-22.
[Bohren 1987b] Bohren, K.M.; von Wartburg, J.P.; Wermuth, B. Kinetics of carbonyl reductase from human brain (1987), Biochem. J., 244, 165-171.
[Oritani 1992] Oritani, H.; Deyashiki, Y.; Nakayama, T.; Hara, A.; Sawada, H.; Matsuura, K.; Bunai, Y.; Ohya, I. Purification and characterization of pig lung carbonyl reductase (1992), Arch. Biochem. Biophys., 292, 539-547.
[Naganuma 1990] Naganuma, H.; Kondo, J.I.; Kawahara, Y. Enantiospecific assay for mammalian carbonyl reductase by liquid chromatography with fluorescence detection (1990), J. Chromatogr., 532, 65-74.
[Hara 1992] Hara, A.; Oritani, H.; Deyashiki, Y.; Nakayama, T.; Sawada, H. Activation of carbonyl reductase from pig lung by fatty acids (1992), Arch. Biochem. Biophys., 292, 548-554.
[Usui 1984] Usui, S.; Hara, A.; Nakayama, T.; Sawada, H. Purification and characterization of two forms of microsomal carbonyl reductase in guinea pig liver (1984), Biochem. J., 223, 697-705.
[Nakayama 1986] Nakayama, T.; Yashiro, K.; Inoue, Y.; Matsuura, K.; Ichikawa, H.; Hara, A.; Sawada, H. Characterization of pulmonary carbonyl reductase of mouse and guinea pig (1986), Biochim. Biophys. Acta, 882, 220-227.
[Ghosh 2001] Ghosh, D.; Sawicki, M.; Pletnev, V.; Erman, M.; Ohno, S.; Nakajin, S.; Duax, W.L. Porcine carbonyl reductase: structural basis for a functional monomer in short chain dehydrogenases/reductases (2001), J. Biol. Chem., 276, 18457-18463.
[Nakanishi 1997] Nakanishi, M.; Matsuura, K.; Kaibe, H.; Tanaka, N.; Nonaka, T.; Mitsui, Y.; Hara, A. Switch of coenzyme specificity of mouse lung carbonyl reductase by substitution of threonine 38 with aspartic acid (1997), J. Biol. Chem., 272, 2218-2222.
[Nishinaka 1993] Nishinaka, T.; Kinoshita, Y.; Terada, N.; Terada, T.; Mizoguchi, T.; Nishihara, T. Characterization of multiple forms of carbonyl reductase from chicken liver (1993), Enzyme, 46, 221-228.
[Inazu 1992] Inazu, N.; Ruepp, B.; Wirth, H.; Wermuth, B. Carbonyl reductase from human testis: purification and comparison with carbonyl reductase from human brain and rat testis (1992), Biochim. Biophys. Acta, 1116, 50-56.
[Kataoka 1992] Kataoka, M.; Doi, Y.; Sim, T.S.; Shimizu, S.; Yamada, H. A novel NADPH-dependent carbonyl reductase of Candida macedoniensis: purification and characterization (1992), Arch. Biochem. Biophys., 294, 469-474.
[Nakanishi 1996] Nakanishi, M.; Kakumoto, M.; Matsuura, K.; Deyashiki, Y.; Tanaka, N.; Nonaka, T.; Mitsui, Y.; Hara, A. Involvement of two basic residues (Lys-17 and Arg-39) of mouse lung carbonyl reductase in NADP(H)-binding and fatty acid activation: site-directed mutagenesis and kinetic analyses (1996), J. Biochem., 120, 257-263.
[Imamura 1999] Imamura, Y.; Migita, T.; Otagiri, M.; Choshi, T.; Hibino, S. Purification and catalytic properties of a tetrameric carbonyl reductase from rabbit heart (1999), J. Biochem., 125, 41-47.
[Imamura 2000] Imamura, Y.; Migita, T.; Uriu, Y.; Otagiri, M.; Okawara, T. Inhibitory effects of flavonoids on rabbit heart carbonyl reductase (2000), J. Biochem., 127, 653-658.
[Kita 1996] Kita, K.; Matsuzaki, K.; Hashimoto, T.; Yanase, H.; Kato, N.; Chung, M.C.; Kataoka, M.; Shimizu, S. Cloning of the aldehyde reductase gene from a red yeast, Sporobolomyces salmonicolor, and characterization of the gene and its product (1996), Appl. Environ. Microbiol., 62, 2303-2310.
[Peters 1993] Peters, J.; Minuth, T.; Kula, M.R. A novel NADH-dependent carbonyl reductase with an extremely broad substrate range from Candida parapsilosis: purification and characterization (1993), Enzyme Microb. Technol., 15, 950-958.
[Bohren 1994] Bohren, K.M.; Wermuth, B.; Harrison, D.; Ringe, D.; Petsko, G.A.; Gabbay, K.H. Expression, crystallization and preliminary crystallographic analysis of human carbonyl reductase (1994), J. Mol. Biol., 244, 659-664.
[Okamoto 1999] Okamoto, Y.; Kitamura, S.; Takeshita, M.; Ohta, S. Microsomal carbonyl reductase responsible for reduction of 4-phenyl-3-buten-2-one in rats (1999), IUBMB Life, 48, 543-547.
[Wada 1998] Wada, M.; Kataoka, M.; Kawabata, H.; Yasohara, Y.; Kizaki, N.; Hasegawa, J.; Shimizu, S. Purification and characterization of NADPH-dependent carbonyl reductase, involved in stereoselective reduction of ethyl 4-chloro-3-oxobutanoate, from Candida magnoliae (1998), Biosci. Biotechnol. Biochem., 62, 280-285.
[Yasohara 2000] Yasohara, Y.; Kizaki, N.; Hasegawa, J.; Wada, M.; Kataoka, M.; Shimizu, S. Molecular cloning and overexpression of the gene encoding an NADPH-dependent carbonyl reductase from Candida magnoliae, involved in stereoselective reduction of ethyl 4-chloro-3-oxobutanoate (2000), Biosci. Biotechnol. Biochem., 64, 1430-1436.
[Forrest 2000] Forrest, G.L.; Gonzalez, B. Carbonyl reductase (2000), Chem. Biol. Interact., 129, 21-40.
[Schieber 1992] Schieber, A.; Frank, R.W.; Ghisla, S. Purification and properties of prostaglandin 9-ketoreductase from pig and human kidney. Identity with human carbonyl reductase (1992), Eur. J. Biochem., 206, 491-502.
[Wermuth 1986] Wermuth, B.; Platts, K.L.; Seidel, A.; Oesch, F. Carbonyl reductase provides the enzymatic basis of quinone detoxication in man (1986), Biochem. Pharmacol., 35, 1277-1282.
[Tanaka 1995] Tanaka, N.; Nonaka, T.; Nakanishi, M.; Deyashiki, Y.; Hara, A. Crystallization of mouse lung carbonyl reductase complexed with NADPH and analysis of symmetry of its tetrameric molecule (1995), J. Biochem., 118, 871-873.
[Wermuth 1995] Wermuth, B.; Mader-Heinemann, G.; Ernst, E. Cloning and expression of carbonyl reductase from rat testis (1995), Eur. J. Biochem., 228, 473-479.
[Teartasin 2004] Teartasin, W.; Limpkin, C.; Glod, F.; Spencer, J.; Cox, R.J.; Simpson, T.J.; Crosby, J.; Crump, M.P.; Hadfield, A.T. Expression, purification and preliminary x-ray diffraction analysis of a ketoreductase from a type II polyketide synthase (2004), Acta Crystallogr. Sect. D, D60, 1137-1138.
[Doorn 2004] Doorn, J.A.; Maser, E.; Blum, A.; Claffey, D.J.; Petersen, D.R. Human carbonyl reductase catalyzes reduction of 4-oxonon-2-enal (2004), Biochemistry, 43, 13106-13114.
[Yamamoto 2002] Yamamoto, H.; Kimoto, N.; Matsuyama, A.; Kobayashi, Y. Purification and properties of a carbonyl reductase useful for production of ethyl (S)-4-chloro-3-hydroxybutanoate from Kluyveromyces lactis (2002), Biosci. Biotechnol. Biochem., 66, 1775-1778.
[Saratani 2003] Saratani, Y.; Uheda, E.; Yamamoto, H.; Nishimura, A.; Yoshizako, F. Purification and properties of a carbonyl reductase involved in stereoselective reduction of ethyl 4-chloro-3-oxobutanoate from Cylindrocarpon sclerotigenum IFO 31855 (2003), Biosci. Biotechnol. Biochem., 67, 1417-1420.
[Kizaki 2005] Kizaki, N.; Sawa, I.; Yano, M.; Yasohara, Y.; Hasegawa, J. Purification and characterization of a yeast carbonyl reductase for synthesis of optically active (R)-styrene oxide derivatives (2005), Biosci. Biotechnol. Biochem., 69, 79-86.
[Cha 2002] Cha, J.H.; Pae, A.N.; Choi, K.I.; Cho, Y.S.; Kim, W.H.; Han, Y.S.; Yun, H.C.; Lee, J.; Koh, H.Y.; Lee, E. Stereochemical control in diastereoselective reduction of alpha-substituted-beta-ketoesters using a reductase purified from Kluyveromyces marxianus (2002), Biotechnol. Lett., 24, 1695-1698.
[Usami 2003] Usami, N.; Ishikura, S.; Abe, H.; Nagano, M.; Uebuchi, M.; Kuniyasu, A.; Otagiri, M.; Nakayama, H.; Imamura, Y.; Hara, A. Cloning, expression and tissue distribution of a tetrameric form of pig carbonyl reductase (2003), Chem. Biol. Interact., 143-144, 353-361.
[Terada 2003] Terada, T.; Sugihara, Y.; Nakamura, K.; Mizobuchi, H.; Maeda, M. Further characterization of chinese hamster carbonyl reductases (CHCRs) (2003), Chem. Biol. Interact., 143-144, 373-381.
[Imamura 2003] Imamura, Y.; Koga, T.; Shimada, H.; Otagiri, M. Inactivation of rabbit liver carbonyl reductase by phenylglyoxal and 2,3,4-trinitrobenzenesulfonate sodium (2003), J. Enzyme Inhib. Med. Chem., 18, 35-39.
[Sgraja 2004] Sgraja, T.; Ulschmid, J.; Becker, K.; Schneuwly, S.; Klebe, G.; Reuter, K.; Heine, A. Structural insights into the neuroprotective-acting carbonyl reductase Sniffer of Drosophila melanogaster (2004), J. Mol. Biol., 342, 1613-1624.
[Shimada 2003] Shimada, H.; Fujiki, S.; Oginuma, M.; Asakawa, M.; Okawara, T.; Kato, K.; Yamamura, S.; Akita, H.; Hara, A.; Imamura, Y. Stereoselective reduction of 4-benzoylpyridine by recombinant pig heart carbonyl reductase (2003), J. Mol. Catal. B, 23, 29-35.
[Aoki 2006] Aoki, K.; Tanaka, N.; Ishikura, S.; Araki, N.; Imamura, Y.; Hara, A.; Nakamura, K.T. Crystallization and preliminary X-ray crystallographic studies of pig heart carbonyl reductase (2006), Acta Crystallogr. Sect. F, 62, 1037-1040.
[Maser 2006a] Maser, E. Neuroprotective role for carbonyl reductase? (2006), Biochem. Biophys. Res. Commun., 340, 1019-1022.
[Imamura 2005] Imamura, Y.; Shimada, H. Differential pharmacokinetics of acetohexamide in male Wistar-Imamichi and Sprague-Dawley rats: role of microsomal carbonyl reductase (2005), Biol. Pharm. Bull., 28, 185-187.
[Morikawa 2005] Morikawa, S.; Nakai, T.; Yasohara, Y.; Nanba, H.; Kizaki, N.; Hasegawa, J. Highly active mutants of carbonyl reductase S1 with inverted coenzyme specificity and production of optically active alcohols (2005), Biosci. Biotechnol. Biochem., 69, 544-552.
[Takenaka 2005] Takenaka, K.; Ogawa, E.; Oyanagi, H.; Wada, H.; Tanaka, F. Carbonyl reductase expression and its clinical significance in non-small-cell lung cancer (2005), Cancer Epidemiol. Biomarkers Prev., 14, 1972-1975.
[Slupe 2005] Slupe, A.; Williams, B.; Larson, C.; Lee, L.M.; Primbs, T.; Bruesch, A.J.; Bjorklund, C.; Warner, D.L.; Peloquin, J.; Shadle, S.E.; Gambliel, H.A.; Cusack, B.J.; Olson, R.D.; Charlier, H.A. Reduction of 13-deoxydoxorubicin and daunorubicinol anthraquinones by human carbonyl reductase (2005), Cardiovasc. Toxicol., 5, 365-376.
[Oginuma 2005] Oginuma, M.; Shimada, H.; Imamura, Y. Involvement of carbonyl reductase in superoxide formation through redox cycling of adrenochrome and 9,10-phenanthrenequinone in pig heart (2005), Chem. Biol. Interact., 155, 148-154.
[Lakhman 2005] Lakhman, S.S.; Ghosh, D.; Blanco, J.G. Functional significance of a natural allelic variant of human carbonyl reductase 3 (CBR3) (2005), Drug Metab. Dispos., 33, 254-257.
[Kamitori 2005] Kamitori, S.; Iguchi, A.; Ohtaki, A.; Yamada, M.; Kita, K. X-ray structures of NADPH-dependent carbonyl reductase from Sporobolomyces salmonicolor provide insights into stereoselective reductions of carbonyl compounds (2005), J. Mol. Biol., 352, 551-558.
[Zhu 2006a] Zhu, D.; Yang, Y.; Hua, L. Stereoselective enzymatic synthesis of chiral alcohols with the use of a carbonyl reductase from Candida magnoliae with anti-Prelog enantioselectivity (2006), J. Org. Chem., 71, 4202-4205.
[Zhu 2006b] Zhu, D.; Hua, L. Enantioselective enzymatic reductions of sterically bulky aryl alkyl ketones catalyzed by a NADPH-dependent carbonyl reductase (2006), J. Org. Chem., 71, 9484-9486.
[Maser 2006b] Maser, E.; Wsol, V.; Martin, H.J. 11beta-Hydroxysteroid dehydrogenase type 1: purification from human liver and characterization as carbonyl reductase of xenobiotics (2006), Mol. Cell. Endocrinol., 248, 34-37.
[Zhu 2006c] Zhu, D.; Yang, Y.; Buynak, J.D.; Hua, L. Stereoselective ketone reduction by a carbonyl reductase from Sporobolomyces salmonicolor. Substrate specificity, enantioselectivity and enzyme-substrate docking studies (2006), Org. Biomol. Chem., 4, 2690-2695.
[Ema 2006] Ema, T.; Yagasaki, H.; Okita, N.; Takeda, M.; Sakai, T. Asymmetric reduction of ketones using recombinant E. coli cells that produce a versatile carbonyl reductase with high enantioselectivity and broad substrate specificity (2006), Tetrahedron, 62, 6143-6149.
[Zhang 2008a] Zhang, R.; Xu, Y.; Sun, Y.; Nie, Y.; Mu, X.; Li, X.; Zhang, X.C.; Rao, Z. Crystallization and preliminary X-ray crystallographic analysis of a carbonyl reductase from Candida parapsilosis (2008), Acta Crystallogr. Sect. F, 64, 252-254.
[Endo 2007] Endo, S.; Matsunaga, T.; Nagano, M.; Abe, H.; Ishikura, S.; Imamura, Y.; Hara, A. Characterization of an oligomeric carbonyl reductase of dog liver: its identity with peroxisomal tetrameric carbonyl reductase (2007), Biol. Pharm. Bull., 30, 1787-1791.
[Bhattacharyya 2008] Bhattacharyya, M.S.; Singh, A.; Banerjee, U.C. Production of carbonyl reductase by Geotrichum candidum in a laboratory scale bioreactor (2008), Biores. Technol., 99, 8765-8770.
[Carlquist 2008] Carlquist, M.; Frejd, T.; Gorwa-Grauslund, M.F. Flavonoids as inhibitors of human carbonyl reductase 1 (2008), Chem. Biol. Interact., 174, 98-108.
[Gonzalez-Covarrubias 2007] Gonzalez-Covarrubias, V.; Ghosh, D.; Lakhman, S.S.; Pendyala, L.; Blanco, J.G. A functional genetic polymorphism on human carbonyl reductase 1 (CBR1 V88I) impacts on catalytic activity and NADPH binding affinity (2007), Drug Metab. Dispos., 35, 973-980.
[Hoffmann 2007] Hoffmann, F.; Sotriffer, C.; Evers, A.; Xiong, G.; Maser, E. Understanding oligomerization in 3alpha-hydroxysteroid dehydrogenase/carbonyl reductase from Comamonas testosteroni: an in silico approach and evidence for an active protein (2007), J. Biotechnol., 129, 131-139.
[Imamura 2007] Imamura, Y.; Narumi, R.; Shimada, H. Inhibition of carbonyl reductase activity in pig heart by alkyl phenyl ketones (2007), J. Enzyme Inhib. Med. Chem., 22, 105-109.
[Soni 2008] Soni, P.; Kansal, H.; Banerjee, U.C. Optimization of process parameters for the production of carbonyl reductase by Candida viswanathii in a laboratory-scale fermentor (2008), J. Ind. Microbiol. Biotechnol., 35, 167-173.
[Miura 2008] Miura, T.; Nishinaka, T.; Terada, T. Different functions between human monomeric carbonyl reductase 3 and carbonyl reductase 1 (2008), Mol. Cell. Biochem., 315, 113-121.
[Zhu 2008] Zhu, D.; Yang, Y.; Majkowicz, S.; Pan, T.H.; Kantardjieff, K.; Hua, L. Inverting the enantioselectivity of a carbonyl reductase via substrate-enzyme docking-guided point mutation (2008), Org. Lett., 10, 525-528.
[Zhu 2007] Zhu, D.; Ankati, H.; Mukherjee, C.; Yang, Y.; Biehl, E.R.; Hua, L. Asymmetric reduction of beta-ketonitriles with a recombinant carbonyl reductase and enzymatic transformation to optically pure beta-hydroxy carboxylic acids (2007), Org. Lett., 9, 2561-2563.
[Tanaka 2008] Tanaka, N.; Aoki, K.; Ishikura, S.; Nagano, M.; Imamura, Y.; Hara, A.; Nakamura, K.T. Molecular basis for peroxisomal localization of tetrameric carbonyl reductase (2008), Structure, 16, 388-397.
[Zhang 2009a] Zhang, R.; Xu, Y.; Geng, Y.; Wang, S.; Sun, Y.; Xiao, R. Improved production of (R)-1-phenyl-1,2-ethanediol by a codon-optimized R-specific carbonyl reductase from Candida parapsilosis in Escherichia coli (2009), Appl. Biochem. Biotechnol., 160, 868-878.
[Zhang 2009b] Zhang, R.; Xu, Y.; Sun, Y.; Zhang, W.; Xiao, R. Ser67Asp and His68Asp substitutions in candida parapsilosis carbonyl reductase alter the coenzyme specificity and enantioselectivity of ketone reduction (2009), Appl. Environ. Microbiol., 75, 2176-2183.
[Kansal 2009] Kansal, H.; Banerjee, U.C. Enhancing the biocatalytic potential of carbonyl reductase of Candida viswanathii using aqueous-organic solvent system (2009), Biores. Technol., 100, 1041-1047.
[Ye 2009a] Ye, Q.; Yan, M.; Xu, L.; Cao, H.; Li, Z.; Chen, Y.; Li, S.; Ying, H. A novel carbonyl reductase from Pichia stipitis for the production of ethyl (S)-4-chloro-3-hydroxybutanoate (2009), Biotechnol. Lett., 31, 537-542.
[Miura 2009a] Miura, T.; Nishinaka, T.; Takama, M.; Murakami, M.; Terada, T. Chinese hamster monomeric carbonyl reductases of the short-chain dehydrogenase/reductase superfamily (2009), Chem. Biol. Interact., 178, 110-116.
[Miura 2009b] Miura, T.; Itoh, Y.; Takada, M.; Tsutsui, H.; Yukimura, T.; Nishinaka, T.; Terada, T. Investigation of the role of the amino acid residue at position 230 for catalysis in monomeric carbonyl reductase 3 (2009), Chem. Biol. Interact., 178, 211-214.
[El-Hawari 2009] El-Hawari, Y.; Favia, A.D.; Pilka, E.S.; Kisiela, M.; Oppermann, U.; Martin, H.J.; Maser, E. Analysis of the substrate-binding site of human carbonyl reductases CBR1 and CBR3 by site-directed mutagenesis (2009), Chem. Biol. Interact., 178, 234-241.
[Kassner 2008] Kassner, N.; Huse, K.; Martin, H.J.; Goedtel-Armbrust, U.; Metzger, A.; Meineke, I.; Brockmoeller, J.; Klein, K.; Zanger, U.M.; Maser, E.; Wojnowski, L. Carbonyl reductase 1 is a predominant doxorubicin reductase in the human liver (2008), Drug Metab. Dispos., 36, 2113-2120.
[Bains 2009] Bains, O.S.; Karkling, M.J.; Grigliatti, T.A.; Reid, R.E.; Riggs, K.W. Two nonsynonymous single nucleotide polymorphisms of human carbonyl reductase 1 demonstrate reduced in vitro metabolism of daunorubicin and doxorubicin (2009), Drug Metab. Dispos., 37, 1107-1114.
[Gonzalez-Covarrubias 2009] Gonzalez-Covarrubias, V.; Zhang, J.; Kalabus, J.L.; Relling, M.V.; Blanco, J.G. Pharmacogenetics of human carbonyl reductase 1 (CBR1) in livers from black and white donors (2009), Drug Metab. Dispos., 37, 400-407.
[Gonzalez-Covarrubias 2008] Gonzalez-Covarrubias, V.; Kalabus, J.L.; Blanco, J.G. Inhibition of polymorphic human carbonyl reductase 1 (CBR1) by the cardioprotectant flavonoid 7-monohydroxyethyl rutoside (monoHER) (2008), Pharm. Res., 25, 1730-1734.
[Zhang 2008b] Zhang, R.; Zhu, G.; Zhang, W.; Cao, S.; Ou, X.; Li, X.; Bartlam, M.; Xu, Y.; Zhang, X.C.; Rao, Z. Crystal structure of a carbonyl reductase from Candida parapsilosis with anti-Prelog stereospecificity (2008), Protein Sci., 17, 1412-1423.
[Zimmermann 2009] Zimmermann, T.; Niesen, F.; Pilka, E.; Knapp, S.; Oppermann, U.; Maier, M. Discovery of a potent and selective inhibitor for human carbonyl reductase 1 from propionate scanning applied to the macrolide zearalenone (2009), Bioorg. Med. Chem., 17, 530-536.
[Ye 2009b] Ye, Q.; Yan, M.; Yao, Z.; Xu, L.; Cao, H.; Li, Z.; Chen, Y.; Li, S.; Bai, J.; Xiong, J.; Ying, H.; Ouyang, P. A new member of the short-chain dehydrogenases/reductases superfamily: purification, characterization and substrate specificity of a recombinant carbonyl reductase from Pichia stipitis (2009), Biores. Technol., 100, 6022-6027.
[Suwa 2012] Suwa, Y.; Ohtsuka, J.; Miyakawa, T.; Imai, F.L.; Okai, M.; Sawano, Y.; Yasohara, Y.; Kataoka, M.; Shimizu, S.; Tanokura, M. Expression, purification, crystallization and preliminary X-ray analysis of carbonyl reductase S1 from Candida magnoliae (2012), Acta Crystallogr. Sect. F, 68, 540-542.
[Ma 2013] Ma, Y.H.; Lv, D.Q.; Zhou, S.; Lai, D.Y.; Chen, Z.M. Characterization of an aldo-keto reductase from Thermotoga maritima with high thermostability and a broad substrate spectrum (2013), Biotechnol. Lett., 35, 757-762.
[Richter 2011] Richter, N.; Hummel, W. Biochemical characterisation of a NADPH-dependent carbonyl reductase from Neurospora crassa reducing alpha- and beta-keto esters (2011), Enzyme Microb. Technol., 48, 472-479.
[Schweiger 2010] Schweiger, P.; Gross, H.; Deppenmeier, U. Characterization of two aldo-keto reductases from Gluconobacter oxydans 621H capable of regio- and stereoselective alpha-ketocarbonyl reduction (2010), Appl. Microbiol. Biotechnol., 87, 1415-1426.
[Gao 2013] Gao, C.; Zhang, L.; Xie, Y.; Hu, C.; Zhang, Y.; Li, L.; Wang, Y.; Ma, C.; Xu, P. Production of (3S)-acetoin from diacetyl by using stereoselective NADPH-dependent carbonyl reductase and glucose dehydrogenase (2013), Biores. Technol., 137, 111-115.
[Staab 2011] Staab, C.A.; Hartmanova, T.; El-Hawari, Y.; Ebert, B.; Kisiela, M.; Wsol, V.; Martin, H.J.; Maser, E. Studies on reduction of S-nitrosoglutathione by human carbonyl reductases 1 and 3 (2011), Chem. Biol. Interact., 191, 95-103.
[Hartmanova 2013] Hartmanova, T.; Tambor, V.; Len?o, J.; Staab-Weijnitz, C.A.; Maser, E.; Wsol, V. S-nitrosoglutathione covalently modifies cysteine residues of human carbonyl reductase 1 and affects its activity (2013), Chem. Biol. Interact., 202, 136-145.
[Tang 2012] Tang, X.; Mu, P.; Wu, J.; Jiang, J.; Zhang, C.; Zheng, M.; Deng, Y. Carbonyl reduction of mequindox by chicken and porcine cytosol and cloned carbonyl reductase 1 (2012), Drug Metab. Dispos., 40, 788-795.
[Bleicher 1991] Bleicher, K.; Winter, J. Purification and properties of F420- and NADP(+)-dependent alcohol dehydrogenases of Methanogenium liminatans and Methanobacterium palustre, specific for secondary alcohols (1991), Eur. J. Biochem., 200, 43-51.
[Li 2010] Li, N.; Ni, Y.; Sun, Z. Purification and characterization of carbonyl reductase from Candida krusei SW 2026 involved in enantioselective reduction of ethyl 2-oxo-4-phenylbutyrate (2010), J. Mol. Catal. B, 66, 190-197.
[Li 2013] Li, Z.; Liu, W.; Chen, X.; Jia, S.; Wu, Q.; Zhu, D.; Ma, Y. Highly enantioselective double reduction of phenylglyoxal to (R)-1-phenyl-1,2-ethanediol by one NADPH-dependent yeast carbonyl reductase with a broad substrate profile (2013), Tetrahedron, 69, 3561-3564.
[Molnari 2012] Molnari, J.; Myers, A. Carbonyl reduction of bupropion in human liver (2012), Xenobiotica, 42, 550-561.
[Hou 2015] Hou, H.; Li, R.; Wang, X.; Yuan, Z.; Liu, X.; Chen, Z.; Xu, X. Crystallographic analysis of a novel aldo-keto reductase from Thermotoga maritima in complex with NADP+ (2015), Acta Crystallogr. Sect. F, 71, 847-855.
[Ferguson 2015] Ferguson, D.C.; Cheng, Q.; Blanco, J.G. Characterization of the canine snthracycline-metabolizing enzyme carbonyl reductase 1 (cbr1) and the functional isoform cbr1 V218 (2015), Drug Metab. Dispos., 43, 922-927.
[Fukuda 2016] Fukuda, Y.; Sakuraba, H.; Araki, T.; Ohshima, T.; Yoneda, K. Catalytic properties and crystal structure of thermostable NAD(P)H-dependent carbonyl reductase from the hyperthermophilic archaeon Aeropyrum pernix K1 (2016), Enzyme Microb. Technol., 91, 17-25.
[Fukuda 2015] Fukuda, Y.; Sone, T.; Sakuraba, H.; Araki, T.; Ohshima, T.; Shibata, T.; Yoneda, K. A novel NAD(P)H-dependent carbonyl reductase specifically expressed in the thyroidectomized chicken fatty liver: catalytic properties and crystal structure (2015), FEBS J., 282, 3918-3928.
[Akita 2015] Akita, H.; Watanabe, M.; Suzuki, T.; Nakashima, N.; Hoshino, T. Molecular cloning and characterization of two YGL039w genes encoding broad specificity NADPH-dependent aldehyde reductases from Kluyveromyces marxianus strain DMB1 (2015), FEMS Microbiol. Lett., 362, pii: fnv116.
[Moschini 2015] Moschini, R.; Peroni, E.; Rotondo, R.; Renzone, G.; Melck, D.; Cappiello, M.; Srebot, M.; Napolitano, E.; Motta, A.; Scaloni, A.; Mura, U.; Del-Corso, A. NADP(+)-dependent dehydrogenase activity of carbonyl reductase on glutathionylhydroxynonanal as a new pathway for hydroxynonenal detoxification (2015), Free Radic. Biol. Med., 83, 66-76.
[Rotondo 2016] Rotondo, R.; Moschini, R.; Renzone, G.; Tuccinardi, T.; Balestri, F.; Cappiello, M.; Scaloni, A.; Mura, U.; Del-Corso, A. Human carbonyl reductase 1 as efficient catalyst for the reduction of glutathionylated aldehydes derived from lipid peroxidation (2016), Free Radic. Biol. Med., 99, 323-332.
[Lim 2013] Lim, S.; Shin, J.Y.; Jo, A.; Jyothi, K.R.; Nguyen, M.N.; Choi, T.G.; Kim, J.; Park, J.H.; Eun, Y.G.; Yoon, K.S.; Ha, J.; Kim, S.S. Carbonyl reductase 1 is an essential regulator of skeletal muscle differentiation and regeneration (2013), Int. J. Biochem. Cell Biol., 45, 1784-1793.
[Shimada 2014] Shimada, H.; Tanigawa, T.; Matayoshi, K.; Katakura, K.; Babazono, K.; Takayama, H.; Murahashi, T.; Akita, H.; Higuchi, T.; Eto, M.; Imamura, Y. Comparative inhibition of tetrameric carbonyl reductase activity in pig heart cytosol by alkyl 4-pyridyl ketones (2014), J. Enzyme Inhib. Med. Chem., 29, 397-400.
[Liang 2015] Liang, Q.; Liu, R.; Du, S.; Ding, Y. Structural insights on the catalytic site protection of human carbonyl reductase 1 by glutathione (2015), J. Struct. Biol., 192, 138-144.
[Zhang 2016] Zhang, R.; Wang, L.; Xu, Y.; Liang, H.; Zhou, X.; Jiang, J.; Li, Y.; Xiao, R.; Ni, Y. In situ expression of (R)-carbonyl reductase rebalancing an asymmetric pathway improves stereoconversion efficiency of racemic mixture to (S)-phenyl-1,2-ethanediol in Candida parapsilosis CCTCC M203011 (2016), Microb. Cell Fact., 15, 143.
[Chen 2016] Chen, K.; Li, K.; Deng, J.; Zhang, B.; Lin, J.; Wei, D. Carbonyl reductase identification and development of whole-cell biotransformation for highly efficient synthesis of (R)-[3,5-bis(trifluoromethyl)phenyl] ethanol (2016), Microb. Cell Fact., 15, 191.
[Jin 2019] Jin, Q.; Wu, Z.; Dou, Y.; Yang, Y.; Xia, J.; Jin, Z. A novel carbonyl reductase with anti-Prelog stereospecificity for the production of t-butyl 6-cyano-(3R,5R)-dihydroxyhexanoate (2019), 3 Biotech, 9, 194 .
[Barracco 2020] Barracco, V.; Moschini, R.; Renzone, G.; Cappiello, M.; Balestri, F.; Scaloni, A.; Mura, U.; Del-Corso, A. Dehydrogenase/reductase activity of human carbonyl reductase 1 with NADP(H) acting as a prosthetic group (2020), Biochem. Biophys. Res. Commun., 522, 259-263 .
[Naeem 2018] Naeem, M.; Rehman, A.; Shen, B.; Ye, L.; Yu, H. Semi-rational engineering of carbonyl reductase YueD for efficient biosynthesis of halogenated alcohols with in situ cofactor regeneration (2018), Biochem. Eng. J., 137, 62-70 .
[Zhang 2021] Zhang, X.J.; Zhou, R.; Wu, D.; Tang, Y.Q.; Wang, M.Y.; Liu, Z.Q.; Zheng, Y.G. Efficient production of an ezetimibe intermediate using carbonyl reductase coupled with glucose dehydrogenase (2021), Biotechnol. Prog., 37, e3068 .
[Luo 2019] Luo, W.; Du, H.; Bonku, E.; Hou, Y.; Li, L.; Wang, X.; Yang, Z. An alkali-tolerant carbonyl reductase from Bacillus subtilis by gene mining identification and application (2019), Catal. Lett., 149, 2973-2983 .
[Qin 2019] Qin, Y.; Ruan, T.; Hou, H.; Hou, Y.; Yang, Z.; Quan, C. A novel thermal stable carbonyl reductase from Bacillus cereus by gene mining as biocatalyst for beta-carbonyl ester asymmetric reduction reaction (2019), Catal. Lett., 149, 610-618 .
[Karanam 2019] Karanam, V.; Chaudhury, D.; Chadha, A. Understanding (R) specific carbonyl reductase from candida parapsilosis ATCC 7330 [CpCR] Substrate scope, kinetic studies and the role of zinc (2019), Catalysts, 9, 702 .
[Moschini 2017] Moschini, R.; Rotondo, R.; Renzone, G.; Balestri, F.; Cappiello, M.; Scaloni, A.; Mura, U.; Del-Corso, A. Kinetic features of carbonyl reductase 1 acting on glutathionylated aldehydes (2017), Chem. Biol. Interact., 276, 127-132 .
[Ramsden 2018] Ramsden, D.; Smith, D.; Arenas, R.; Frederick, K.; Cerny, M.A. Identification and characterization of a selective human carbonyl reductase 1 substrate (2018), Drug Metab. Dispos., 46, 1434-1440 .
[Breysse 2020] Breysse, D.H.; Boone, R.M.; Long, C.M.; Merrill, M.E.; Schaupp, C.M.; White, C.C.; Kavanagh, T.J.; Schmidt, E.E.; Merrill, G.F. Carbonyl reductase 1 plays a significant role in converting doxorubicin to cardiotoxic doxorubicinol in mouse liver, but the majority of the doxorubicinol-forming activity remains unidentified (2020), Drug Metab. Dispos., 48, 187-197 .
[Honda 2019] Honda, K.; Ono, T.; Okano, K.; Miyake, R.; Dekishima, Y.; Kawabata, H. Expression of engineered carbonyl reductase from Ogataea minuta in Rhodococcus opacus and its application to whole-cell bioconversion in anhydrous solvents (2019), J. Biosci. Bioeng., 127, 145-149 .
[Aggarwal 2018] Aggarwal, N.; Ananthathamula, R.; Karanam, V.; Doble, M.; Chadha, A. Understanding substrate specificity and enantioselectivity of carbonyl reductase from Candida parapsilosis ATCC 7330 (CpCR) Experimental and modeling studies (2018), Mol. Catal., 460, 40-45 .
[Sudhakara 2017] Sudhakara, S.; Chadha, A. A carbonyl reductase from Candida parapsilosis ATCC 7330 substrate selectivity and enantiospecificity (2017), Org. Biomol. Chem., 15, 4165-4171 .
[Wang 2018] Wang, X.; Lin, C.; Zhang, X.; Liu, Z.; Zheng, Y. Improvement of a newly cloned carbonyl reductase and its application to biosynthesize chiral intermediate of duloxetine (2018), Process Biochem., 70, 124-128 .
[Hu 2020] Hu, D.; Wen, Z.; Li, C.; Hu, B.; Zhang, T.; Li, J.; Wu, M. Characterization of a robust glucose 1-dehydrogenase, SyGDH, and its application in NADPH regeneration for the asymmetric reduction of haloketone by a carbonyl reductase in organic solvent/buffer system (2020), Process Biochem., 89, 55-62 .
[Morgan 2017] Morgan, R.A.; Beck, K.R.; Nixon, M.; Homer, N.Z.M.; Crawford, A.A.; Melchers, D.; Houtman, R.; Meijer, O.C.; Stomby, A.; Anderson, A.J.; Upreti, R.; Stimson, R.H.; Olsson, T.; Michoel, T.; Cohain, A.; Ruusalepp, A.; Schadt, E.E.; Bjoerkegren, J.L.M.; Andrew, R.; Kenyon, C.J.; Hadoke, P.W.F.; Odermatt, A.; Keen, J. Carbonyl reductase 1 catalyzes 20beta-reduction of glucocorticoids, modulating receptor activation and metabolic complications of obesity (2017), Sci. Rep., 7, 10633 .
[Kandeel 2019] Kandeel, M.; Al-Taher, A.; Al-Nazawi, M.; Ohhashi, K. Substructural dynamics of the phase-I drug metabolizing enzyme, carbonyl reductase 1, in response to various substrate and inhibitor configurations (2019), Trop. J. Pharm. Res., 18, 1635-1641 .